Organism: Homo sapiens

Regulation collected from pathway and interaction resources:
- SREBF2 (Sterol regulatory element-binding protein 2) induces transcription of [this gene product] [ExTRI, NTNU.Curated; PMID 19500568]
- Small molecules without a cited paper, each acts on [this gene product]: 132971 [CancerDrugsDB]

Intercellular roles and location: intracellular, receptor, transmembrane

Target: SRD5A2
Identifier: P31213
Protein name: 3-oxo-5-alpha-steroid 4-dehydrogenase 2